Pathway figure: Overview of hemostasis
Paper: Tissue Factor Structure and Function. Saulius Butenas. Scientifica (Cairo). 2012;2012:964862. PMC3820524, F1
Possible Homo sapiens genes, matched automatically to the figure's text: TFPI, APC, TAF1A
Possible Mus musculus genes, matched automatically to the figure's text: Tfpi, lla, Apc, Taf1a

Caption: Overview of hemostasis. There are two pathways to initiate coagulation: the primary extrinsic pathway (shown on the right) and the intrinsic (also called the contact pathway) (shown on the left). The components of these multistep processes are illustrated as follows: enzymes (pink circles), inhibitors (blue circles), zymogens (green boxes), or complexes (cream ovals). The intrinsic pathway has no known bleeding etiology associated with it; thus, this pathway is considered accessory to hemostasis. Upon an injury to the vessel wall, TF, a membrane-bound cofactor, is exposed to circulating factor VIIa, forming the extrinsic factor Xase, a complex enzyme. Factor IX and factor X are converted to the serine proteases factor IXa and factor Xa, which are the enzymatic components of the intrinsic factor Xase and the prothrombinase complexes, respectively. The combined action of all three complexes lead to an explosive burst of thrombin (FIIa). Once thrombin is generated, it cleaves fibrinogen (releasing fibrinopeptides A and B (FPA and FPB, resp.)) and activates factor XIII to form a cross-linked fibrin clot. Thrombin-thrombomodulin also activates thrombin-activatable fibrinolysis inhibitor (TAFI) that slows down fibrin degradation by plasmin. Thrombin has also been shown to activate factor XI. In addition to its multiple procoagulant roles, thrombin also acts as an anticoagulant when combined with the cofactor thrombomodulin in the protein Case complex. The product of the protein Case reaction, activated protein C (APC), inactivates the cofactors factors Va and VIIIa. The cleaved species, factors Vai (FVai) and VIIIai (FVIIIai), no longer support the respective procoagulant activities of the prothrombinase and the intrinsic factor Xase complexes. TF-triggered procoagulant response is also down-regulated by the stoichiometric inhibitors tissue factor pathway inhibitor (TFPI) and antithrombin (AT). TFPI serves to attenuate the activity of the extrinsic factor Xase, the trigger of coagulation. AT directly inhibits thrombin, factor IXa, and factor Xa. High molecular weight (HMW) kininogen is one of components of the intrinsic pathway. (An original version of this figure was published in Wintrobe's Clinical Hematology) [].
